# INO80 chromatin remodeling complex

Organism: Homo sapiens
Source: CORUM
Purification: anti tag coimmunoprecipitation
Reference: PMID 16230350

INO80 complex exhibits DNA- and nucleosome-activated ATPase activity and catalyzes ATP-dependent nucleosome sliding.

Subunits (13):
- ACTL6A (actin like 6A): Actin-like protein 6A
- ACTR5 (actin related protein 5): Actin-related protein 5
- ACTR8 (actin related protein 8): Actin-related protein 8
- INO80 (INO80 complex ATPase subunit): Chromatin-remodeling ATPase INO80
- INO80B (INO80 complex subunit B): INO80 complex subunit B
- INO80C (INO80 complex subunit C): INO80 complex subunit C
- INO80D (INO80 complex subunit D): INO80 complex subunit D
- INO80E (INO80 complex subunit E): INO80 complex subunit E
- MCRS1 (microspherule protein 1): Microspherule protein 1
- NFRKB (nuclear factor related to kappaB binding protein): Nuclear factor related to kappa-B-binding protein
- RUVBL1 (RuvB like AAA ATPase 1): RuvB-like 1
- RUVBL2 (RuvB like AAA ATPase 2): RuvB-like 2
- TCF3 (transcription factor 3): Transcription factor E2-alpha

Synonyms: INO80 complex
Functions: DNA binding; ATP binding; chromosome; DNA topological change; chromosome organization
